lanosterol biosynthesis

Organism: Saccharomyces cerevisiae S288C
Source: YeastPathways SGD 22.5

Identifier: PWY-6132
Pathway class: Sterol Biosynthesis
Part of: superpathway of ergosterol biosynthesis I
Linked pathways: (3S)-2,3-epoxy-2,3-dihydrosqualene -> epoxysqualene biosynthesis; lanosterol -> zymosterol biosynthesis

Reaction steps:
1. (3S)-2,3-epoxy-2,3-dihydrosqualene => lanosterol (EC 5.4.99.7; LANOSTEROL-SYNTHASE-RXN)
   enzyme: lanosterol synthase, encoded by ERG7 (YHR072W); Km (3S)-2,3-epoxy-2,3-dihydrosqualene 35 µM; evidence: experimental, PMID 1731628

Genes (1): ERG7
